Receptor: Pcdhb6
Organism: Mus musculus
Protein name: Protocadherin beta-6

Ligands in cell-cell communication lists:
1. Pcdhb6 (Protocadherin beta-6): listed by CellChatDB v2, ConnectomeDB2025; PCDH signalling; cell-cell contact; PMID 35253643, 32694982, 25171406
2. Pcdhb10: listed by CellChatDB v2; PCDH signalling; cell-cell contact; PMID 35253643, 32694982
3. Pcdhb11: listed by CellChatDB v2; PCDH signalling; cell-cell contact; PMID 35253643, 32694982
4. Pcdhb12: listed by CellChatDB v2; PCDH signalling; cell-cell contact; PMID 35253643, 32694982
5. Pcdhb4: listed by CellChatDB v2; PCDH signalling; cell-cell contact; PMID 35253643, 32694982
6. Pcdhb8 (Protocadherin beta-8): listed by CellChatDB v2; PCDH signalling; cell-cell contact; PMID 35253643, 32694982